2,5-dihydro-2,4,5-trimethylthiazoline
Mus musculus, Comparative Toxicogenomics Database, MeSH C411827

2,5-dihydro-2,4,5-trimethylthiazoline results in increased expression of protein:
- Cacna2d1 (PMID 22849384)
- Penk (PMID 15525282)

2,5-dihydro-2,4,5-trimethylthiazoline results in increased expression of mRNA:
- Cck (PMID 12431849)
- Fos (PMID 19463704)

Interactions in context:
- GAD1 affects the reaction [2,5-dihydro-2,4,5-trimethylthiazoline results in increased secretion of Corticosterone] (PMID 21219938)

Effects on cell and tissue processes:
- 2,5-dihydro-2,4,5-trimethylthiazoline results in increased positive regulation of behavioral fear response, in Brain (PMID 22849384)
- Pregabalin inhibits the reaction [2,5-dihydro-2,4,5-trimethylthiazoline results in increased positive regulation of behavioral fear response], in Brain (PMID 22849384)
